orb6
Schizosaccharomyces pombe, Gene Ontology annotations (PomBase)

Regulator gene: SPAC821.12, serine/threonine protein kinase Orb6

Targets (3):
- orb6 (SPAC821.12), serine/threonine protein kinase Orb6: target of protein serine/threonine kinase activity, direct assay, PMID 12646585
- sec3 (SPAC17G8.12), exocyst complex subunit Sec3: target of protein serine/threonine kinase activity, direct assay, during or as part of mitotic interphase, cell tip growth, positive regulation of exocytosis, PMID 30726745
- sec5 (SPCC622.10c), exocyst complex subunit Sec5: target of protein serine/threonine kinase activity, direct assay, PMID 30726745
